uracil degradation II (oxidative)

Organisms with evidence: Rhodococcus erythropolis
Source: MetaCyc
The source copy stores no step order; order and directions below are inferred from shared metabolites.

Identifier: PWY-6426
Pathway class: Uracil Degradation
Expected taxonomic range: Bacteria

Steps:
1. uracil + an oxidized unknown electron carrier + H2O => barbiturate + a reduced unknown electron carrier + 2 H+ (EC 1.17.99.4; URACIL-DEHYDROGENASE-RXN)
   enzyme: uracil dehydrogenase, gene not recorded (protein uracil/thymine oxidase); activated by 5-methyl-barbiturate, barbiturate
2. H+ + barbiturate + H2O => ureidomalonate (EC 3.5.2.1; BARBITURASE-RXN)
   enzyme: barbiturate amidohydrolase [Rhodococcus erythropolis], encoded by bar (Q8RSQ2); cofactors: Zn2+; inhibited by alloxan (competitive), (S)-dihydroorotate (competitive), cyanuric acid (competitive)
3. ureidomalonate + H2O => H+ + malonate + urea (EC 3.5.1.95; 3.5.1.95-RXN)
   enzyme: N-malonylurea hydrolase, gene not recorded

Genes (1): bar
